Regulon: PDR8 regulon
Species: Saccharomyces cerevisiae S288c
Database: YEASTRACT+
Systematic name: YLR266C
Product: Pdr8p
Targets: 65 genes: 1 with DNA binding evidence, 64 with expression evidence, 0 with both
Sign: positive means that the factor raises the gene's expression

ChIP (direct evidence; Hikkel 2003, PMID 12529331). Strain S288c. Condition: Exponential-phase cells cultivated in the presence of galactose to induce protein expression. Genes bound (1):
PUS2

Microarray analysis - wt vs TF mutant (indirect evidence; Hikkel 2003, PMID 12529331). Strain S288c. Condition: Exponential-phase Pdr8-GAD chimeric cells cultivated in the presence of galactose to induce protein expression. Genes positively regulated (16):
PDR15, DAK2, YGR035C, CTT1, SNG1, AZR1, YOR1, QDR2, IMA5, GTT2, YLL056C, YLR179C, ERG8, YMR315W, CIN5, GPH1

Microarray analysis - wt vs TF mutant (indirect evidence; Onda 2004, PMID 15145054). Strain S288c. Condition: YPGal + Adenine. Genes positively regulated (2):
SNQ2, YOR1

Microarray analysis - WT vs TF Deletion (indirect evidence; Reimand 2010, PMID 20385592). Strain BY4741; S288C; R1158. Condition: Standard YPD conditions Dataset ewxtracted from The Longhorn Array Database (LAD). Transcription factor gene deletion. Genes negatively regulated (17):
PHO5, PHO89, PHO8, MNN1, YFL040W, PIB2, LEU1, RIX1, POR2, OAC1, DBP7, LEU3, RCH1, YNL203C, YNL017C, MF(ALPHA)1, PHO11

Microarray analysis - WT vs TF Deletion (indirect evidence; Reimand 2010, PMID 20385592). Strain BY4741; S288C; R1158. Condition: Standard YPD conditions Dataset ewxtracted from The Longhorn Array Database (LAD). Transcription factor gene deletion. Genes positively regulated (27):
GPX2, YCL023C, SMB1, TMT1, YFR006W, ARG4, QDR2, BAT2, YNK1, ATP7, PTR2, NEJ1, PDR8, YLR269C, YLR294C, PRE5, RFA2, TOS6, RHO5, YDJ1, MUM3, MBF1, PHR1, HSP82, SWI1,
SCD6, TIP1

Microarray analysis - wt vs TF mutant (indirect evidence; Brion 2013, PMID 24094006). Strain S288c. Condition: SM425 medium (grape must mimick). Genes positively regulated (5):
GIT1, QDR2, QDR1, GID11, YLR179C

RT-PCR - wt vs TF mutant (indirect evidence; Nishida-Aoki 2015, PMID 25487302). Strain S288c. Condition: grown in at 30 .C in SDC medium, after exposure of isooctane for 60 min. Genes negatively regulated (1):
PDR5
